Organism: Homo sapiens
Source: HPA subcellular, additional location

Members (2):
- HIP1, ITLN1

Category: Acrosome;Mid piece;Principal piece